# crescentin
KEGG ortholog K18642
Symbol: creS

[Functional classification]
KEGG Orthology (KO) > Brite Hierarchies > Protein families: signaling and cellular processes > Cytoskeleton proteins
Cytoskeleton proteins > Prokaryotic cytoskeleton proteins > Intermediate filaments homologs

[Cross-references]
COG: COG1196

[References]
Ausmees N et al. The bacterial cytoskeleton: an intermediate filament-like function in cell shape. Cell 115:705-13 (2003) PMID:14675535
